PAFAH1B3: pathway-derived functional interactions
Reactome functional interaction network. Organism: Homo sapiens.

- PAFAH1B3 is acted on by [expression control] EP300.
- PAFAH1B3 is functionally linked, without direction, to [same complex, shared input] DAB1, PAFAH1B1, PAFAH1B2, RELN, VLDLR.